Relations of Homo sapiens IAH1 in Comparative Toxicogenomics Database, through Pathway Commons
Gene-to-gene relations here were derived automatically, often by joining two papers through a shared chemical. They need not mean that one gene acts on the other.

IAH1 has its state changed by OGA.
IAH1 is affected by 17beta-estradiol [PMID 23019147]; Aflatoxin B2 alpha [PMID 30157460]; Bisphenol B [PMID 34186270]; acrolein [PMID 32699268]; alpha-pinene [PMID 32699268]; aristolochic acid A [PMID 33212167]; benzo[a]pyrene [PMID 27901495]; benzo[a]pyrene diol epoxide I [PMID 20018196]; bisphenol A [PMID 25047013, 25181051, 30248606, 33221593]; bisphenol F [PMID 34186270]; copper(II) sulfate [PMID 19549813]; dicrotophos [PMID 28302478]; doxorubicin [PMID 29803840]; enzyme inhibitor [PMID 23301498]; ethyl methanesulfonate [PMID 23649840]; formaldehyde [PMID 23649840]; methyl methanesulfonate [PMID 23649840]; ozone [PMID 32699268]; potassium chromate [PMID 22714537]; temozolomide [PMID 31758290]; valproic acid [PMID 23179753, 24935251, 25979313, 29154799]; volatile organic compound [PMID 32699268].